Schematic diagram for HO-1 modulation of signaling pathway and adiponectin, EET levels, and vascular function
Heme oxygenase: the key to renal function regulation. Nader G. Abraham, et al. Am J Physiol Renal Physiol. 2009 Nov;297(5):F1137-F1152. PMC2781329, F4

Schematic diagram for HO-1 modulation of signaling pathway and adiponectin, EET levels, and vascular function. LKB1, serine/threonine kinase; C/EBPa, enhancer binding protein-α.

Automatic matches of the figure's words to Homo sapiens gene names (unchecked): ADIPOR1, ADIPOR2, PDK1
